Pathway: L-valine biosynthesis
Organism: Francisella philomiragia subsp. philomiragia (strain ATCC 25017 / CCUG 19701 / FSC 153 / O#319-036)

Class: Amino-acid biosynthesis

Sub-pathway: L-valine from pyruvate
Step 3 of 4: Dihydroxy-acid dehydratase, gene ilvD (Fphi_1547), UniProt B0TZC0, EC 4.2.1.9
  (2R)-2,3-dihydroxy-3-methylbutanoate => 3-methyl-2-oxobutanoate + H2O [RHEA:24809]
  (2R,3R)-2,3-dihydroxy-3-methylpentanoate => (S)-3-methyl-2-oxopentanoate + H2O [RHEA:27694]
  Cofactors: [2Fe-2S] cluster, Mg(2+)
  Evidence for the pathway: by sequence model
